protein O-mannosylation III (mammals, core M3)

Organisms with evidence: Saccharomyces cerevisiae, Arabidopsis thaliana, Homo sapiens
Source: MetaCyc
The source copy stores no step order; order and directions below are inferred from shared metabolites.

Reaction steps:
1. GDP-α-D-mannose + a dolichyl phosphate => a dolichyl β-D-mannosyl phosphate + GDP (EC 2.4.1.83; 2.4.1.83-RXN)
   enzyme: dolichyl-phosphate mannose synthase [Saccharomyces cerevisiae], encoded by DPM1 (YPR183W); activated by Mg2+; inhibited by amphomycin, N-ethylmaleimide; located in endoplasmic reticulum
   enzyme: dolichol phosphate mannose synthase [Arabidopsis thaliana], encoded by DPMS3 (At1g48140) + DPMS2 (At1g74340) + DPMS1 (At1g20575)
   enzyme: dolichyl-phosphate β-D-mannosyltransferase [Homo sapiens], encoded by DPM2 (My026) + DPM3 (Q9P2X0) + DPM1 (O60762); located in endoplasmic reticulum membrane, endoplasmic reticulum
   follows step 2
2. a dolichyl β-D-mannosyl phosphate + a [protein] Ser/Thr => a dolichyl phosphate + a 3-O-(α-D-mannosyl)-(Ser/Thr)-[protein] + H+ (EC 2.4.1.109; 2.4.1.109-RXN)
   enzyme: dolichyl-phosphate-mannose—protein mannosyltransferase [Homo sapiens], encoded by POMT2 (Q9UKY4) + POMT1 (Q9Y6A1); located in endoplasmic reticulum membrane, endoplasmic reticulum
   enzyme: dolichyl-phosphate-mannose—protein mannosyltransferase [Saccharomyces cerevisiae], encoded by PMT2 (YAL023C) + PMT1 (YDL095W); located in endoplasmic reticulum membrane, endoplasmic reticulum
3. UDP-N-acetyl-α-D-glucosamine + a 3-O-(α-D-mannosyl)-(Ser/Thr)-[protein] => a 3-O-[N-acetyl-β-D-glucosaminyl-(1→4)-α-D-mannosyl)]-(Ser/Thr)-[protein] + UDP + H+ (EC 2.4.1.312; RXN-19399)
   enzyme: protein O-linked-mannose β-1,4-N-acetylglucosaminyltransferase [Homo sapiens], encoded by POMGNT2 (Q8NAT1); located in endoplasmic reticulum membrane, endoplasmic reticulum
4. UDP-N-acetyl-α-D-galactosamine + a 3-O-[N-acetyl-β-D-glucosaminyl-(1→4)-α-D-mannosyl)]-(Ser/Thr)-[protein] => a 3-O-[N-acetyl-β-D-galactosaminyl-(1→3)-N-acetyl-β-D-glucosaminyl-(1→4)-α-D-mannosyl]-(Ser/Thr)-[protein] + UDP + H+ (EC 2.4.1.313; RXN-19398)
   enzyme: β-1,3-N-acetylgalactosaminyltransferase [Homo sapiens], encoded by B3GALNT2 (Q8NCR0); located in Golgi apparatus, endoplasmic reticulum, Golgi membrane
5. ATP + a 3-O-[N-acetyl-β-D-galactosaminyl-(1→3)-N-acetyl-β-D-glucosaminyl-(1→4)-α-D-mannosyl]-(Ser/Thr)-[protein] => a 3-O-[N-acetyl-β-D-galactosaminyl-(1→3)-N-acetyl-β-D-glucosaminyl-(1→4)-6-phospho-α-D-mannosyl)]-Ser/Thr-[protein] + ADP + H+ (EC 2.7.1.183; RXN-19397)
   enzyme: protein O-mannose kinase [Homo sapiens], encoded by POMK (Q9H5K3); cofactors: Mg2+; located in endoplasmic reticulum membrane, endoplasmic reticulum

Genes (13): DPM1, DPMS3, DPMS2, DPMS1, DPM2, DPM3, POMT2, POMT1, PMT2, PMT1, POMGNT2, B3GALNT2, POMK

Identifier: PWY-7979
Pathway class: Protein Glycosylation
Expected taxonomic range: Metazoa
